Non-syndromic deafness
Organism: Homo sapiens
Source: UniProt keyword, keyword

Members (136):
- ABCC1, ACTG1, ADCY1, AFG2B, ATOH1, ATP11A, ATP2B2, BDP1, CABP2, CCDC50, CD164, CDC14A, CDH23, CEACAM16, CIB2, CLDN14, CLDN9, CLIC5, CLRN2, COCH, COL11A1, COL11A2, COL4A6, CRYM, DCDC2, DIABLO, DIAPH1, DIAPH3, DMXL2, ELMOD3, EPHA10, EPS8, EPS8L2, ESPN, ESRP1, ESRRB, EYA4, GAB1, GAS2, GDF6, GIPC3, GJB2, GJB3, GJB6, GPR156, GRAP, GREB1L, GRHL2, GRXCR1, GRXCR2
- GSDME, HGF, HOMER2, ILDR1, KARS1, KCNQ4, KITLG, LHFPL5, LMX1A, LOXHD1, MAP1B, MARVELD2, MCM2, MET, MINAR2, MPZL2, MSRB3, MT-CO1, MYH14, MYH9, MYO15A, MYO1F, MYO3A, MYO6, MYO7A, NARS2, NLRP3, OSBPL2, OTOA, OTOF, OTOG, OTOGL, P2RX2, PCDH15, PDE1C, PDZD7, PI4KB, PJVK, PKHD1L1, PLS1, PNPT1, POU3F4, POU4F3, PPIP5K2, PRPS1, PTPRQ, RDX, REST, RIPOR2, ROR1
- S1PR2, SCD5, SERPINB6, SIX1, SLC12A2, SLC17A8, SLC26A4, SLC26A5, SLC44A4, SMPX, SPNS2, STRC, STX4, SYNE4, TBC1D24, TBL1Y, TECTA, THOC1, TMC1, TMEM132E, TMEM43, TMIE, TMPRSS3, TMTC4, TNC, TOMT, TPRN, TRIOBP, TRMU, TRRAP, TSPEAR, USH1C, USP48, WBP2, WFS1, WHRN